Reaction: ATP:polyphenol, water phosphotransferase
KEGG reaction R13681

Equation
Genistein + ATP + H2O <=> Genistein 7-O-phosphate + AMP + Orthophosphate

Pathways
Degradation of flavonoids (map00946)

Enzymes
phenolic phosphate synthase (EC 2.7.9.7)

Orthologs
phenolic phosphate synthase (fpsC, K29106)
